Relations of Homo sapiens RPS10P2 in Comparative Toxicogenomics Database, through Pathway Commons

RPS10P2 is affected by amphotericin B [PMID 28534445].